OR2A20P (Homo sapiens): relations recorded in Comparative Toxicogenomics Database

OR2A20P is affected by sodium arsenite [PMID 34032870].